4-Hydroxyglucobrassicin (cpd05333) in ModelSEED biochemistry

formula C16H19N2O10S2, charge -1, mass 463.0; SMILES O=S(=O)([O-])O/N=C(/Cc1c[nH]c2cccc(O)c12)S[C@@H]1O[C@H](CO)[C@@H](O)[C@H](O)[C@H]1O; InChIKey CSMYCLLHRFFFLG-WVGMDVCISA-M

Synonyms: 1-S-[2-(4-hydroxy-1H-indol-3-yl)-N-(sulfooxy)ethanimidoyl]-1-thio-beta-D-glucopyranose; 4-Hydroxy-3-indolylmethylglucosinolate; 4-hydroxy-3-indolylmethyl-glucosinolate; 4-hydroxyindol-3-ylmethylglucosinolate

KEGG C08422; MetaCyc 4-HYDROXY-3-INDOLYLMETHYL-GLUCOSINOLATE

Formed in:
- O2 + Glucobrassicin + Reduced flavin <=> H2O + H+ + 4-Hydroxyglucobrassicin + Flavin (rxn40669, EC 1.14.13.M51)
Consumed in:
- 4-Hydroxyglucobrassicin => Glucobrassicin (rxn23775)
- 4-Hydroxyglucobrassicin => 4-Methoxyglucobrassicin (rxn23776)
- S-Adenosyl-L-methionine + 4-Hydroxyglucobrassicin => S-Adenosyl-homocysteine + H+ + 4-Methoxyglucobrassicin (rxn42934)